(R)-6-Hydroxynicotine (cpd01946) in ModelSEED biochemistry

formula C10H15N2O, charge 1, mass 178.0; SMILES C[NH+]1CCC[C@@H]1c1ccc(=O)[nH]c1; InChIKey ATRCOGLZUCICIV-SECBINFHSA-O

Synonyms: (2R)-2-(6-hydroxypyridin-3-yl)-1-methylpyrrolidinium; (D)-6-hydroxynicotine; (R)-5-(1-methyl-pyrrolidin-2-yl)-1H-pyridin-2-one; (R)-5-(1-methyl-pyrrolidin-2-yl)-pyridin-2-ol; 5-[(2R)-1-methylpyrrolidin-2-yl]pyridin-2-ol

KEGG C03043; MetaCyc R-6-HYDROXYNICOTINE; ChEBI 58413

Formed in:
- H2O + A + (R,S)-Nicotine <=> (R)-6-Hydroxynicotine + AH2 (rxn07736, EC 1.5.99.4)
- H2O + Nicotine + A <=> (R)-6-Hydroxynicotine + AH2 (rxn15708, EC 1.5.99.4)
- H2O + A + (R)-Nicotine <=> (R)-6-Hydroxynicotine + AH2 (rxn15709, EC 1.5.99.4)
- H2O + (R)-Nicotine + Acceptor <=> (R)-6-Hydroxynicotine + Donor-H2 (rxn20669, EC 1.5.99.4)
- H2O + (R)-Nicotine + Sulfur-Acceptors <=> 2 H+ + (R)-6-Hydroxynicotine + Donor-H2 (rxn51535)
Consumed in:
- H2O + O2 + (R)-6-Hydroxynicotine => H2O2 + 6-Hydroxypseudooxynicotine (rxn04956, EC 1.5.3.6)
- O2 + (R)-6-Hydroxynicotine <=> H2O2 + H+ + 6-hydroxy-N-methylmyosmine (rxn45301)